archaetidylserine (cpd22795) in ModelSEED biochemistry

formula C46H77NO8P, charge -1, mass 803.0; SMILES CC(C)=CCC/C(C)=C/CC/C(C)=C/CC/C(C)=C/COC[C@@H](COP(=O)([O-])OC[C@H]([NH3+])C(=O)[O-])OC/C=C(\C)CC/C=C(\C)CC/C=C(\C)CCC=C(C)C; InChIKey UPNGZNGTSDAVMT-JAQDALRISA-M

Synonyms: (2S,8S,12E,16E,20E)-2-azaniumyl-13,17,21,25-tetramethyl-5-oxido-8-{[(2E,6E,10E)-3,7,11,15-tetramethylhexadeca-2,6,10,14-tetraen-1-yl]oxy}-4,6,10-trioxa-5-phosphahexacosa-12,16,20,24-tetraen-1-oate 5-oxide; 2,3-Bis-O-(geranylgeranyl)-sn-glycero-1-phospho-L-serine; 2,3-bis-O-(geranylgeranyl)-sn-glycero-1-phospho-L-serine; 2,3-bis-O-geranylgeranyl-sn-glycero-1-phosphoserine; unsaturated archaetidylserine

KEGG C20466; MetaCyc CPD-10741; ChEBI 71517

Formed in:
- L-Serine + CDP-2,3-bis-O-(geranylgeranyl)-sn-glycerol <=> CMP + H+ + archaetidylserine (rxn25971, EC 2.7.8.38)
Consumed in:
- H+ + archaetidylserine => CO2 + archaetidylethanolamine (rxn21234)